Protein lipoylation via exogenous pathway in Escherichia coli O17:K52:H18 (strain UMN026 / ExPEC)

Class: Protein modification

Sub-pathway: protein N(6)-(lipoyl)lysine from lipoate
Step 1 of 2: Lipoate-protein ligase A, gene lplA (ECUMN_5010), UniProt B7NH54, EC 6.3.1.20
  L-lysyl-[lipoyl-carrier protein] + (R)-lipoate + ATP = N(6)-[(R)-lipoyl]-L-lysyl-[lipoyl-carrier protein] + AMP + diphosphate + H(+) [RHEA:49288]
  Location: Cytoplasm
  Function: Catalyzes both the ATP-dependent activation of exogenously supplied lipoate to lipoyl-AMP and the transfer of the activated lipoyl onto the lipoyl domains of lipoate-dependent enzymes.
  Evidence for the pathway: by sequence model
Step 2 of 2: Lipoate-protein ligase A, gene lplA (ECUMN_5010), UniProt B7NH54, EC 6.3.1.20
  L-lysyl-[lipoyl-carrier protein] + (R)-lipoate + ATP = N(6)-[(R)-lipoyl]-L-lysyl-[lipoyl-carrier protein] + AMP + diphosphate + H(+) [RHEA:49288]
  Location: Cytoplasm
  Evidence for the pathway: by sequence model
